EC 1.3.3.12: L-galactonolactone oxidase (BRENDA)
Reaction: L-galactono-1,4-lactone + O2 = L-ascorbate + H2O2
Class: Oxidoreductases > Acting on the CH-CH group of donors > With oxygen as acceptor
Synonyms: GAL, galactone-gamma-lactone oxidase, galactonolactone oxidase, galactonolactone oxidoreductase, GL oxidase, L-galactono-1,4-lactone oxidase, L-galactono-gamma-lactone oxidase
KEGG pathways: Ascorbate and aldarate metabolism

Bleeg, H.S.; Christensen, F. Biosynthesis of ascorbate in yeast. Purification of L-galactono-1,4-lactone oxidase with properties different from mammalian L-gulonolactone oxidase (1982), Eur. J. Biochem., 127, 391-396.
Organisms: Saccharomyces cerevisiae
Natural substrates and products: L-galactono-1,4-lactone + O2 -> L-ascorbate + H2O2
Substrates and products: D-altrono-1,4-lactone + O2 -> ?; D-arabinono-1,4-lactone + O2 -> ?; D-threono-1,4-lactone + O2 -> ?; L-fucono-1,4-lactone + O2 -> ?
Cofactors: FAD (enzyme contains a covalently bound flavin)
Metals and ions: Iron (enzyme contains an iron-sulfur cluster)
Inhibitors (-): D-galactono-1,4-lactone (competitive inhibition); iodoacetamide; L-gulono-1,4-lactone (competitive inhibition); N-ethylmaleimide; p-chloromercuriphenyl sulfonate; Sulfide; sulfite
Ki: 3.3 mM for D-galactono-1,4-lactone; 6.52 mM for L-gulono-1,4-lactone
KM: 0.16 mM for D-arabino-1,4-lactone; 0.18 mM for oxygen; 0.3 mM for L-galactono-1,4-lactone; 0.36 mM for L-Fucono-1,4-lactone; 2 mM for D-Altrono-1,4-lactone; 15 mM for D-threono-1,4-lactone
Specific activity: 3.448 µmol/min/mg
Localisation: mitochondrion
Subunits: tetramer (4 * 18000, SDS-PAGE)
Molecular weight: 18000 Da (4 * 18000, SDS-PAGE); 70000 Da (gel filtration in presence of deoxycholate); 74000 Da (non-denaturing gradient PAGE in presence of deoxycholate)
pH optimum: 8.9
Storage: 5°C, 6 months, 50% loss of activity

Noguchi, E.; Nishikimi, M.; Yagi, K. Studies on the sulfhydryl group of L-galactonolactone oxidase (1981), J. Biochem., 90, 33-38.
Organisms: Saccharomyces cerevisiae
Natural substrates and products: L-galactono-1,4-lactone + O2 -> L-ascorbate + H2O2
Cofactors: FAD (enzyme contains a covalently bound flavin)
Inhibitors (-): 2,2'-dipyridyl disulfide; 4,4'-dipyridyl disulfide; 5,5'-dithiobis(2-nitrobenzoate); HgCl2; iodoacetamide; N-ethylmaleimide; PCMB

Kenney, W.C.; Edmondson, D.E.; Singer, T.P.; Nishikimi, M.; Noguchi, E.; Yagi, K. Identification of the covalently-bound flavin of L-galactonolactone oxidase from yeast (1979), FEBS Lett., 97, 40-42.
Organisms: Saccharomyces cerevisiae
Natural substrates and products: L-galactono-1,4-lactone + O2 -> L-ascorbate + H2O2
Cofactors: FAD (enzyme contains a covalently bound flavin); FAD (the covalently bound flavin is 8alpha-[N(1)histidyl]FAD)

Nishikimi, M.; Noguchi, E.; Yagi, K. Occurrence in yeast of L-galactonolactone oxidase which is similar to a key enzyme for ascorbic acid biosynthesis in animals, L-gulonolactone oxidase (1978), Arch. Biochem. Biophys., 191, 479-486.
Organisms: Saccharomyces cerevisiae
Natural substrates and products: L-galactono-1,4-lactone + O2 -> L-ascorbate + H2O2 (enzyme catalyzes the last step of L-ascorbic acid biosynthesis)
Substrates and products: D-altronolactone + O2 -> ? (68% of the activity with L-galactono-1,4-lactone); L-galactono-1,4-lactone + O2 -> L-ascorbate + H2O2; L-gulonolactone + O2 -> ? (32% of the activity with L-galactono-1,4-lactone)
Cofactors: FAD (enzyme contains a covalently bound flavin)
Inhibitors (-): PCMB
Specific activity: 0.76 µmol/min/mg
Localisation: mitochondrion
Subunits: tetramer (4 * 56000, SDS-PAGE)
Molecular weight: 56000 Da (4 * 56000, SDS-PAGE); 290000 Da (gel filtration)

Nishikimi, M.; Ohta, Y.; Ishikawa, T. Identification by bacterial expression of the yeast genomic sequence encoding L-galactono-gamma-lactone oxidase, the homolog of L-ascorbic acid-synthesizing enzyme of higher animals (1998), Biochem. Mol. Biol. Int., 44, 907-913.
Organisms: Saccharomyces cerevisiae
Substrates and products: L-galactono-1,4-lactone + O2 -> L-ascorbate + H2O2
Cofactors: FAD (enzyme contains a covalently bound flavin)
Cloning: expressed as a fusion protein with glutathione S-transferase in Escherichia coli cells with the expression vector pGEX-5X-3

De Gara, L.; Tommasi, F.; Liso, R.; Arrigoni, O. The biogenesis of galactone-gamma-lactone oxidase in Avena sativa embryos (1992), Phytochemistry, 31, 755-756.
Organisms: Avena sativa
Natural substrates and products: L-galactono-1,4-lactone + O2 -> L-ascorbate + H2O2 (enzyme catalyzes the last step of L-ascorbic acid biosynthesis)
Substrates and products: L-galactono-1,4-lactone + O2 -> L-ascorbate + H2O2
Inhibitors (-): the synthesis of the enzyme is sensitive to both mitochondrial and cytoplasmic translation inhibitors
Localisation: might be a multimeric enzyme, in which some polypeptide chains could be synthesized in the cytosol and others in the mitochondria
Subunits: might be a multimeric enzyme, in which some polypeptide chains could be synthesized in the cytosol and others in the mitochondria

Logan, F.J.; Taylor, M.C.; Wilkinson, S.R.; Kaur, H.; Kelly, J.M. The terminal step in vitamin C biosynthesis in Trypanosoma cruzi is mediated by a FMN-dependent galactonolactone oxidase (2007), Biochem. J., 407, 419-426.
Organisms: Trypanosoma cruzi
Substrates and products: D-arabinono-1,4-lactone + O2 -> ?; L-galactono-1,4-lactone + O2 -> L-ascorbate + H2O2
Cofactors: FMN (dependent on non-covalently-bound FMN)
Inhibitors (-): Hg2+ (complete inhibition at 1 mM); N-ethylmaleimide (77% inhibition at 1 mM); p-chloromercuribenzoate (complete inhibition at 1 mM); Zn2+ (63% inhibition at 1 mM)
KM: 10.82 mM for D-arabinono-1,4-lactone (in 50 mM potassium phosphate buffer, pH 8.0, with 1 mM EDTA); 11.22 mM for L-galactono-1,4-lactone (in 50 mM potassium phosphate buffer, pH 8.0, with 1 mM EDTA)
kcat: 0.161 s-1 for L-galactono-1,4-lactone (in 50 mM potassium phosphate buffer, pH 8.0, with 1 mM EDTA); 0.285 s-1 for D-arabinono-1,4-lactone (in 50 mM potassium phosphate buffer, pH 8.0, with 1 mM EDTA)
Source tissue: amastigote; epimastigote
Variants: H447G (the mutant is inactive and shows undetectable FMN binding); K450G (the substitution results in an enzyme that retains an ability to bind FMN (around 50%of the wild type enzyme), but which exhibits no activity); K55G (the mutation has only a minor inhibitory effect on both FMN binding and biochemical activity); K55H (the mutation causes dramatically reduced FMN binding and enzyme activity (above 90%)); K55L (the mutant is inactive and shows undetectable FMN binding); W448G (the mutant is inactive and shows undetectable FMN binding)
Molecular weight: 57000 Da (SDS-PAGE)
pH optimum: 7.5-8
Thermal stability: 50 °C (heat-inactivated above 50°C)
Cloning: expressed in Escherichia coli BL-21+ cells
Purification: Ni-NTA column chromatography
Names used: GAL; galactonolactone oxidase

Kudryashova, E.V.; Leferink, N.G.; Slot, I.G.; van Berkel, W.J. Galactonolactone oxidoreductase from Trypanosoma cruzi employs a FAD cofactor for the synthesis of vitamin C (2011), Biochim. Biophys. Acta, 1814, 545-552.
Organisms: Trypanosoma cruzi, Trypanosoma cruzi X10/6
Natural substrates and products: L-galactono-1,4-lactone + O2 -> L-ascorbate + H2O2 [Trypanosoma cruzi, Trypanosoma cruzi X10/6]
Substrates and products: D-arabinono-1,4-lactone + 1,4-benzoquinone -> ? + 1,4-benzoquinol (artificial electron acceptor) [Trypanosoma cruzi, Trypanosoma cruzi X10/6]; D-arabinono-1,4-lactone + O2 -> ? + H2O2 [Trypanosoma cruzi, Trypanosoma cruzi X10/6]; L-galactono-1,4-lactone + 1,4-benzoquinone -> L-ascorbate + 1,4-benzoquinol (artificial electron acceptor) [Trypanosoma cruzi, Trypanosoma cruzi X10/6]; the refolded enzyme is active with both L-galactono-1,4-lactone and D-arabinono-1,4-lactone [Trypanosoma cruzi, Trypanosoma cruzi X10/6]
Cofactors: FAD (non-covalently bound FAD as redox-active cofactor, FAD-binding domain sequence of TcGAL and comparison to related aldonolactone oxidoreductases, overview) [Trypanosoma cruzi]
Specific activity: 1.19 µmol/min/mg (purified recombinant refolded enzyme, substrate D-arabinono-1,4-lactone. pH 8.8, temperature not specified in the publication) [Trypanosoma cruzi]
Function: evolution (the terminal step in ascorbate biosynthesis is catalyzed by flavin-dependent aldonolactone oxidoreductases belonging to the vanillyl-alcohol oxidase (VAO) protein family) [Trypanosoma cruzi]; metabolism (the enzyme is important in vitamin C biosynthesis) [Trypanosoma cruzi]
Variants: A113G (site-directed mutagenesis, in the reaction with 1,4-benzoquinone as electron acceptor, the activity of the dimeric formof A113G is about 1.5fold higher compared to the monomer, the specific activity of the A113G variant in the reaction with molecular oxygen is about 2.5-3times lower than with 1,4-benzoquinone) [Trypanosoma cruzi]
Subunits: monomer or dimer [Trypanosoma cruzi]
pH optimum: 7.2 (assay at, substrate L-galactono-1,4-lactone) [Trypanosoma cruzi]; 8.8 (assay at, substrate D-arabinono-1,4-lactone) [Trypanosoma cruzi]
Cloning: recombinant expression of the N-terminally His6-tagged enzyme in inclusion bodies in Escherichia coli strain BL21(DE3) [Trypanosoma cruzi]
Purification: refolded recombinant N-terminally His6-tagged enzyme from Escherichia coli strain BL21(DE3) by anion exchange, hydroxyapatite, and hydrophobic interaction chromatography [Trypanosoma cruzi]
Renaturation: recombinant terminally His6-tagged enzyme refolded from Escherichia coli strain BL21(DE3) inclusion bodies using a reverse micelles system. The refolded enzyme shows native-like secondary structure and is active with both L-galactono-1,4-lactone and D-arabinono-1,4-lactone [Trypanosoma cruzi]
Application: pharmacology (because humans lack the capacity to synthesize ascorbate, the trypanosomal enzymes involved in ascorbate biosynthesis are interesting targets for drug therapy) [Trypanosoma cruzi]
Names used: GAL [Trypanosoma cruzi]; galactonolactone oxidoreductase [Trypanosoma cruzi]